Reaction: 2-oxoglutarate + taurine + O2 = CO2 + H(+) + aminoacetaldehyde + succinate + sulfite
Mass and charge balanced.
Compounds:
- 2-oxoglutarate (MNXM1368744; chebi:16810), C5H4O5, charge -2, SMILES O=C([O-])CCC(=O)C(=O)[O-]
- taurine (MNXM282; chebi:507393), C2H7NO3S, charge 0, SMILES [NH3+]CCS(=O)(=O)[O-]
- O2 (MNXM735438; chebi:15379), O2, charge 0, SMILES O=O
- CO2 (MNXM13; chebi:16526), CO2, charge 0, SMILES O=C=O
- H(+) (MNXM1; mnx:PROTON), H, charge 1, SMILES [H+]
- aminoacetaldehyde (MNXM2212; chebi:58213), C2H6NO, charge 1, SMILES [NH3+]CC=O
- succinate (MNXM25; chebi:30031), C4H4O4, charge -2, SMILES O=C([O-])CCC(=O)[O-]
- sulfite (MNXM726339; chebi:17359), O3S, charge -2, SMILES O=S([O-])[O-]

The same reaction in each source database:
- BiGG: Aminoacetaldehyde + CO2 CO2 + H+ + Sulfite + Succinate = 2-Oxoglutarate + O2 O2 + Taurine C2H7NO3S
- KEGG: Taurine + 2-Oxoglutarate + Oxygen <=> Sulfite + Aminoacetaldehyde + Succinate + CO2
- MetaCyc: taurine + 2-oxoglutarate + dioxygen => H+ + sulfite + 2-aminoacetaldehyde + succinate + CO2
- Rhea: taurine + 2-oxoglutarate + O2 = aminoacetaldehyde + sulfite + succinate + CO2 + H(+)
- SABIO-RK: O2 + 2-Oxoglutarate + Taurine = CO2 + Succinate + Aminoacetaldehyde + Sulfite
- ModelSEED: O2 + 2-Oxoglutarate + Taurine = CO2 + Succinate + Sulfite + Aminoacetaldehyde
- VMH: O2 + 2-Oxoglutarate + Taurine => h + Carbon dioxide + Aminoacetaldehyde + Sulfite + Succinate

Names: Taurine dioxygenase; taurine,2-oxoglutarate:O2 oxidoreductase (sulfite-forming); Taurine, 2-oxoglutarate:O2 oxidoreductase (sulfite-forming); 2-aminoethanesulfonate dioxygenase; R05320; alpha-ketoglutarate-dependent taurine dioxygenase; taurine dioxygenase; taurine, 2-oxoglutarate:O2 oxidoreductase (sulfite-forming)
EC numbers: 1.14.11.17 (taurine dioxygenase)
Source identifiers: BiGG TAUDO, KEGG R05320, MetaCyc RXN0-299, Rhea 15909, SABIO-RK 4928, ModelSEED rxn03630, VMH TAUDO
MetaNetX MNXR104730
